Reaction: H2O + N-Acetyl-L-alanine <-> L-Alanine + Acetate (SABIO-RK)

Escherichia coli: acetylornithine deacetylase (EC 3.5.1.16), argE (P23908). Source: Mechanistic analysis of the argE-encoded N-acetylornithine deacetylase (PMID 10684608).
  - H2O + N-Acetyl-L-alanine => L-Alanine + Acetate; cofactor Co2+; rate law Michaelis-Menten; recombinant; pH 7, 25 °C; concentration(N-Acetyl-L-alanine) 0 to 0.05 M, kcat 120 ± 3 s^-1, concentration(Co2+) 0.0001 M, kcat/Km(N-Acetyl-L-alanine) 1.2e+05 M^-1 s^-1, Km(N-Acetyl-L-alanine) 0.001 ± 0.0001 M
Lactococcus lactis subsp. cremoris: aminoacylase (EC 3.5.1.14), Q9AH13. Source: Purification and characterisation of a lactococcal aminoacylase (PMID 12682714).
  - N-Acetyl-L-alanine + H2O => L-Alanine + Acetate; rate law Michaelis-Menten; recombinant; pH 7, 30 °C; Km(N-Acetyl-L-alanine) 0.0012 ± 0.0002 M, concentration(unknown compound) 0.02 mg/ml, Vmax 0.007467 ± 0.0002867 mol s^-1 g^-1, concentration(N-Acetyl-L-alanine) 0.001 to 0.04 M
  - N-Acetyl-L-alanine + H2O => Acetate + L-Alanine; cofactor Co2+; rate law Michaelis-Menten; recombinant; pH 7, 30 °C; concentration(N-Acetyl-L-alanine) 0.005 M, Km(N-Acetyl-L-alanine) 0.0006 ± 0.0001 M, concentration(unknown compound) 0.02 mg/ml, concentration(Co2+) 0.001 M, Vmax 0.03725 ± 0.000835 mol s^-1 g^-1
  - H2O + N-Acetyl-L-alanine => L-Alanine + Acetate; cofactor Zn2+; rate law Michaelis-Menten; recombinant; pH 7, 30 °C; Km(N-Acetyl-L-alanine) 0.0012 ± 0.0001 M, Vmax 0.009917 ± 0.0001733 mol s^-1 g^-1, concentration(unknown compound) 0.02 mg/ml, concentration(N-Acetyl-L-alanine) 0.005 M, concentration(Zn2+) 0.001 M
  - H2O + N-Acetyl-L-alanine => L-Alanine + Acetate; cofactor Ni2+; rate law Michaelis-Menten; recombinant; pH 7, 30 °C; concentration(N-Acetyl-L-alanine) 0.005 M, Vmax 0.009 ± 0.0003133 mol s^-1 g^-1, concentration(Ni2+) 0.001 M, Km(N-Acetyl-L-alanine) 0.0013 ± 0.0002 M, concentration(unknown compound) 0.02 mg/ml
  - N-Acetyl-L-alanine + H2O => L-Alanine + Acetate; cofactor Mn2+; rate law Michaelis-Menten; recombinant; pH 7, 30 °C; concentration(Mn2+) 0.001 M, concentration(unknown compound) 0.02 mg/ml, Km(N-Acetyl-L-alanine) 0.001 ± 0.0001 M, Vmax 0.01443 ± 0.0002 mol s^-1 g^-1, concentration(N-Acetyl-L-alanine) 0.005 M
  - N-Acetyl-L-alanine + H2O => Acetate + L-Alanine; cofactor Mg2+; rate law Michaelis-Menten; recombinant; pH 7, 30 °C; concentration(Mg2+) 0.001 M, Vmax 0.0087 ± 0.0004417 mol s^-1 g^-1, Km(N-Acetyl-L-alanine) 0.0015 ± 0.0002 M, concentration(unknown compound) 0.02 mg/ml, concentration(N-Acetyl-L-alanine) 0.005 M
  - H2O + N-Acetyl-L-alanine => Acetate + L-Alanine; cofactor Cd2+; rate law Michaelis-Menten; recombinant; pH 7, 30 °C; concentration(Cd2+) 0.001 M, Vmax 0.00365 ± 0.0001333 mol s^-1 g^-1, concentration(unknown compound) 0.02 mg/ml, concentration(N-Acetyl-L-alanine) 0.005 M, Km(N-Acetyl-L-alanine) 0.0027 ± 0.0003 M